ARHGDIG (Homo sapiens): relations recorded in Comparative Toxicogenomics Database

ARHGDIG is affected by Lactic Acid [PMID 30851411]; Resveratrol [PMID 23557933]; acrylamide [PMID 32763439]; aflatoxin B1 [PMID 30157460]; atrazine [PMID 22378314]; benzo[a]pyrene [PMID 27901495]; butanal [PMID 26079696]; cisplatin [PMID 27392435]; copper(II) sulfate [PMID 19549813]; cosmetic [PMID 33325755]; flame retardant [PMID 33325755]; lead(0) [PMID 28903495]; pentanal [PMID 26079696]; perfluorooctanoic acid [PMID 33325755]; phytoestrogen [PMID 33325755]; plasticiser [PMID 33325755]; sunitinib [PMID 31533062]; valproic acid [PMID 29154799].